glucan 1,3-beta-glucosidase (EC 3.2.1.58): catalytic mechanism

Fungal exo-beta-(1,3)-glucanases, such as that from the human pathogen Candida albicans, belong to the glycosyl hydrolase family 5 that also includes many bacterial cellulases. The Candida albicans enzyme is involved in the metabolism of cell wall glucan. It catalyses the hydrolytic removal of glucose residues from the non-reducing end of beta-1,3-glucan and (to a lesser extent) beta-1,6-glucan, the two main structural components of the Candida albicans cell wall. The enzyme also has glucosyl transferase activity in which a molecule other than water can accept the removed glucose residue. This may be important in shaping the cell wall during morphogenesis.
Reference protein: Glucan 1,3-beta-glucosidase, XOG1 (P29717) of Candida albicans (strain SC5314 / ATCC MYA-2876) (Yeast)
Reaction: D-glucopyranosyl-(1->3)-D-mannopyranose (CHEBI:52997) + water (CHEBI:15377) => D-mannopyranose (CHEBI:4208) + D-glucopyranose (CHEBI:4167)

Catalytic residues:
- Glu230 (Glu192 in PDB 1cz1 chain A, CATH 3.20.20.80): activator, increase nucleophilicity, promote heterolysis, proton acceptor, proton donor
- Glu330 (Glu292 in PDB 1cz1 chain A, CATH 3.20.20.80): covalently attached, nucleofuge, nucleophile

Mechanism proposal 1 (rating 3 of 3): The reaction proceeds by a double displacement mechanism with net retention of configuration at the anomeric C1 position. Nucleophilic attack by Glu 292 leads to displacement of the leaving group and formation of a covalent glucosyl-enzyme intermediate via a presumed oxo-carbenium ion-like transition state. Glu 192 acts as a general acid to protonate the departing leaving group.
Step 1. Glu292 performs a nucleophilic attack on C1, this leads to the displacement of the leaving group which is protonated by Glu192.
Step 2. Glu192 activates a water molecule which hydrolyses the intermediate.
Chemical components: intermediate terminated, overall product formed, bimolecular nucleophilic substitution, hydrolysis, overall reactant used, intermediate formation, proton transfer
References: Identification of Glu-330 as the Catalytic Nucleophile of Candida albicans Exo- -(1,3)-glucanase (PMID:9013549); Identification of a putative active site residue in the exo-β-(1,3)-glucanase ofCandida albicans (PMID:8348966); The structure of the exo-β-(1,3)-glucanase from Candida albicans in native and bound forms: relationship between a pocket and groove in family 5 glycosyl hydrolases (PMID:10610795)
